Reaction: N-Acylsphingosine + H2O = sphing-4-enine + Fatty acid
Not balanced or not checked.
Compounds:
- N-Acylsphingosine (MNXM1105910; sabiorkM:5018), C19H36NO3*, charge 0, SMILES [*]C(=O)N[C@@H](CO)[C@H](O)/C=C/CCCCCCCCCCCCC
- H2O (WATER; mnx:WATER), H2O, charge 0, SMILES [H]O[H]
- sphing-4-enine (MNXM1364420; chebi:26743), C18H37NO2, charge 0, SMILES CCCCCCCCCCCCCC=C[C@@H](O)[C@@H](N)CO
- Fatty acid (MNXM739606; keggC:C00162), CHO2*, charge 0, SMILES [*]C(=O)O

The same reaction in each source database:
- SABIO-RK: H2O + N-Acylsphingosine = Fatty acid + Sphingosine

Names: ceramidase
EC numbers: 3.5.1.23 (ceramidase)
Source identifiers: SABIO-RK 1667
MetaNetX MNXR192082
